MNXR187872: reaction in the MetaNetX namespace

Reaction: L-alanine = pyruvate + L-phenylalanine
Not balanced or not checked.
Compounds:
- L-alanine (MNXM1105732; chebi:57972), C3H7NO2, charge 0, SMILES C[C@H]([NH3+])C(=O)[O-]
- pyruvate (MNXM23; chebi:15361), C3H3O3, charge -1, SMILES CC(=O)C(=O)[O-]
- L-phenylalanine (MNXM741664; chebi:58095), C9H11NO2, charge 0, SMILES [NH3+][C@@H](CC1=CC=CC=C1)C(=O)[O-]

The same reaction in each source database:
- ModelSEED rxn48224: Pyruvate + L-Phenylalanine = L-Alanine
